Organism: Agrobacterium fabrum (strain C58 / ATCC 33970) (Agrobacterium tumefaciens (strain C58))

Member: 3-oxopimeloyl-[acyl-carrier-protein] synthase, gene bioZ (Atu4001), UniProt Q7CTU0, EC 2.3.1.-
  malonyl-[ACP] + an acyl-CoA + H(+) = a 3-oxoacyl-[ACP] + CO2 + CoA [RHEA:44448] PMID:33154364, PMID:33824341
  glutaryl-CoA + malonyl-[ACP] + H(+) = 3-oxo-6-carboxyhexanoyl-[ACP] + CO2 + CoA [RHEA:67904] PMID:33154364, PMID:33824341
  Evidence for the pathway: experimental (PMID:33154364, PMID:33824341)
Member: Succinate--glutarate CoA-transferase, gene caiB (Atu2127), UniProt Q7CXU0, EC 2.8.3.-
  succinyl-CoA + glutarate => glutaryl-CoA + succinate [RHEA:67900] PMID:11743194
  Function: Is involved in L-lysine degradation and provides glutaryl-CoA for biotin synthesis. Catalyzes the conversion of glutarate to glutaryl-CoA via the transfer of CoA from succinyl-CoA.
  Evidence for the pathway: experimental (PMID:33154364)

Sub-pathway: biotin from 7,8-diaminononanoate
Step 1 of 2: ATP-dependent dethiobiotin synthetase BioD, gene bioD (Atu3999), UniProt Q8U8T9, EC 6.3.3.3
  (7R,8S)-7,8-diammoniononanoate + CO2 + ATP = (4R,5S)-dethiobiotin + ADP + phosphate + 3 H(+) [RHEA:15805]
  Cofactors: Mg(2+)
  Location: Cytoplasm
  Function: Catalyzes a mechanistically unusual reaction, the ATP-dependent insertion of CO2 between the N7 and N8 nitrogen atoms of 7,8-diaminopelargonic acid (DAPA, also called 7,8-diammoniononanoate) to form a ureido ring.
  Evidence for the pathway: by sequence model
Step 2 of 2: Biotin synthase, gene bioB (Atu3997), UniProt A9CFX5, EC 2.8.1.6
  (4R,5S)-dethiobiotin + (sulfur carrier)-SH + 2 reduced [2Fe-2S]-[ferredoxin] + 2 S-adenosyl-L-methionine = (sulfur carrier)-H + biotin + 2 5'-deoxyadenosine + 2 L-methionine + 2 oxidized [2Fe-2S]-[ferredoxin] [RHEA:22060]
  Cofactors: [4Fe-4S] cluster, [2Fe-2S] cluster
  Evidence for the pathway: by sequence model

Pathway: biotin biosynthesis (cofactor biosynthesis) in Agrobacterium fabrum (strain C58 / ATCC 33970) (Agrobacterium tumefaciens (strain C58)).
